Amines
organism not stated, Comparative Toxicogenomics Database, MeSH D000588

Effects on cell and tissue processes:
- [[4-hydroxy-7-oxo-5-heptenoic acid lactone co-treated with Amines] results in increased chemical synthesis of 2-(omega-carboxyethyl)pyrrole analog] which results in increased positive regulation of angiogenesis (PMID 27806561)
